Reaction: thiosulfate (MNXM1094289) + a menaquinol (MNXM736185) = hydrogen sulfide (MNXM1366460) + sulfite (MNXM726339) + a menaquinone (MNXM732747)
Not balanced or not checked.
Compounds:
- thiosulfate (MNXM1094289; chebi:33542), HO3S2, charge -1, SMILES [H]SS(=O)(=O)[O-]
- a menaquinol (MNXM736185; metacycM:Menaquinols), C16H17O2*, charge 0, SMILES [*]C/C(C)=C/CC1=C(C)C(O)=C2C=CC=CC2=C1O
- hydrogen sulfide (MNXM1366460; chebi:29919), HS, charge -1, SMILES [H][S-]
- sulfite (MNXM726339; chebi:17359), O3S, charge -2, SMILES O=S([O-])[O-]
- a menaquinone (MNXM732747; metacycM:Menaquinones), C16H15O2*, charge 0, SMILES [*]C/C(C)=C/CC1=C(C)C(=O)C2=CC=CC=C2C1=O

The same reaction in each source database:
- MetaCyc: sulfite + hydrogen sulfide + a menaquinone + H+ <= thiosulfate + a menaquinol
- ModelSEED: H+ + Sulfite + H2S + Menaquinones = H2S2O3 + Menaquinols

Names: thiosulfate reductase (quinone)
EC numbers: 1.8.5.5 (thiosulfate reductase (quinone))
Source identifiers: MetaCyc RXN-18001, ModelSEED rxn42407
MetaNetX MNXR143992
